Organism: Leptothrix cholodnii (strain ATCC 51168 / LMG 8142 / SP-6) (Leptothrix discophora (strain SP-6))

Sub-pathway: D-glyceraldehyde 3-phosphate and glycerone phosphate from D-glucose
Step 2 of 4: Glucose-6-phosphate isomerase, gene pgi (Lcho_3385), UniProt B1Y2Y7, EC 5.3.1.9
  alpha-D-glucose 6-phosphate = beta-D-fructose 6-phosphate [RHEA:11816]
  Location: Cytoplasm
  Function: Catalyzes the reversible isomerization of glucose-6-phosphate to fructose-6-phosphate.
  Evidence for the pathway: by sequence model

Sub-pathway: pyruvate from D-glyceraldehyde 3-phosphate
Step 2 of 5: Phosphoglycerate kinase, gene pgk (Lcho_0355), UniProt B1XWA3, EC 2.7.2.3
  (2R)-3-phosphoglycerate + ATP = (2R)-3-phospho-glyceroyl phosphate + ADP [RHEA:14801]
  Location: Cytoplasm
  Evidence for the pathway: by sequence model
Step 3 of 5: 2,3-bisphosphoglycerate-dependent phosphoglycerate mutase, gene gpmA (Lcho_3514), UniProt B1Y3R5, EC 5.4.2.11
  (2R)-2-phosphoglycerate = (2R)-3-phosphoglycerate [RHEA:15901]
  Function: Catalyzes the interconversion of 2-phosphoglycerate and 3-phosphoglycerate.
  Evidence for the pathway: by sequence model
Step 4 of 5: Enolase, gene eno (Lcho_1174), UniProt B1Y4K4, EC 4.2.1.11
  (2R)-2-phosphoglycerate = phosphoenolpyruvate + H2O [RHEA:10164]
  Cofactors: Mg(2+)
  Location: Cytoplasm. Secreted. Cell surface
  Evidence for the pathway: by sequence model

Pathway: glycolysis (carbohydrate degradation) in Leptothrix cholodnii (strain ATCC 51168 / LMG 8142 / SP-6) (Leptothrix discophora (strain SP-6)).
